Candidate Homo sapiens genes, from OCR of the figure and alias matching: CDK4, MTOR, AN

Caption: Incubation of tumor cells with PI-103 for 24 h prior to IR (A, C) leads to a reactivation of the PI3K/AKT/mTOR pathway at the time of IR, most likely due to the inhibition of the negative feedback loop mediated by ribosomal protein S6. Subsequently, the activated pro-survival kinase AKT prevents radiation induced apoptosis. Beside this, 30 min after IR we observed the up-regulation of p-ERK1/2 and p-MEK in 3 out of 4 cell lines in the presence of PI-103 used under Schedule I, especially after IR. Raf-1 and p-MEK can be also inhibited through the negative feedback loop mediated by p-ERK []. Besides this, the expression of anti-apoptotic Bcl-xL was moderately increased. In contrast, after a short, 3-h incubation with the PI-103, p-AKT is strongly suppressed at the time of IR (B, D), which can affect subsequent cell survival. Furthermore, incubation with PI-103 for 24 h (A, C) causes a remarkable arrest in the G1-phase. In contrast, cells treated with PI-103 according Schedule II (B, D) showed a strong G2/M arrest 24 h after IR. Under Schedule II, drug-treated and irradiated cells showed a delayed DNA damage repair response (Figure and ). To summarize, long-term pre-incubation with PI-103 (A, C) causes no radiosensitization by the substance itself and no enhancement of the radiosensitizing effect of NVP-AUY922 (C). In contrast, a short-term pretreatment with PI-103 (B, D) gives rise to a radiosensitization effect by PI-103 alone and in combination with NVP-AUY922 (D). (Take note of the size of the letters/symbols and the thickness of the lines). For details, see text.
Paper: Dual PI3K- and mTOR-inhibitor PI-103 can either enhance or reduce the radiosensitizing effect of the Hsp90 inhibitor NVP-AUY922 in tumor cells: The role of drug-irradiation schedule. Cholpon S. Djuzenova, et al. Oncotarget. 2016 Jun 21;7(25):38191-38209. PMC5122382, F9
Pathway figure: Dual PI3K- and mTOR-inhibitor PI-103 can either enhance or reduce the radiosensitizing effect of the Hsp90 inhibitor NVP-AUY922 in tumor cells: The role of drug-irradiation schedule
